Kinetic measurements of one enzymatic reaction
Mus musculus: steroid sulfotransferase (EC 2.8.2.15). Source: Mouse steroid sulfotransferases: substrate specificity and preliminary X-ray crystallographic analysis (PMID 9484797).
  - forward direction; tissue liver; rate law Michaelis-Menten; recombinant; pH 7.9, 37 °C; concentration(unknown compound) 0.025 mg/ml, concentration(Diethylstilbestrol) 1e-07 to 2e-06 M, Vmax 0.0006167 ± 6.667e-05 mol s^-1 mol^-1, Km(Diethylstilbestrol) 4.6e-07 ± 1.5e-07 M, concentration(3'-Phosphoadenylyl sulfate) 0.1 M
Mus musculus: alcohol sulfotransferase (EC 2.8.2.2), Sult2b1 (O35400). Source: Mouse steroid sulfotransferases: substrate specificity and preliminary X-ray crystallographic analysis (PMID 9484797).
  - forward direction; tissue liver; rate law Michaelis-Menten; recombinant; pH 7.9, 37 °C; concentration(3'-Phosphoadenylyl sulfate) 0.1 M, concentration(unknown compound) 0.0075 mg/ml, concentration(Diethylstilbestrol) 2e-08 to 4e-07 M, Km(Diethylstilbestrol) 1.3e-07 ± 3e-08 M, Vmax 0.0008833 ± 8.333e-05 mol s^-1 mol^-1
Mus musculus: estrone sulfotransferase (EC 2.8.2.4), Sult1e1 (P49891). Source: Mouse steroid sulfotransferases: substrate specificity and preliminary X-ray crystallographic analysis (PMID 9484797).
  - forward direction; tissue testis; rate law Michaelis-Menten; recombinant; pH 7.9, 37 °C; Km(Diethylstilbestrol) 8e-08 ± 2e-08 M, concentration(Diethylstilbestrol) 2e-08 to 4e-07 M, concentration(unknown compound) 0.0075 mg/ml, concentration(3'-Phosphoadenylyl sulfate) 0.1 M, Vmax 0.0005667 ± 8.333e-05 mol s^-1 mol^-1

Reaction: 3'-Phosphoadenylyl sulfate + Diethylstilbestrol <-> Adenosine 3',5'-bisphosphate + Diethylstilbestrol sulfate (SABIO-RK)